Precursor Quantitation Methods for Next Generation Food Production
Precursor Quantitation Methods for Next Generation Food Production. Xinran Wang, et al. Front Bioeng Biotechnol. 2022;10:849177. PMC8960114, F1

Pathway map for several biosynthetic food components, products are shown in the same color with their corresponding precursors.
